Pathway figure: Current Advancements in Antitumor Properties and Mechanisms of Medicinal Components in Edible Mushrooms
Paper: Current Advancements in Antitumor Properties and Mechanisms of Medicinal Components in Edible Mushrooms. Jing Xu, et al. Nutrients. 2022 Jul;14(13):2622. PMC9268676, F2
Possible Homo sapiens genes, matched automatically to the figure's text: IL6, IL10, IL4, IL13
Possible Mus musculus genes, matched automatically to the figure's text: Il6, Il10, Il4, Il13

Caption: Antitumor mechanisms associated with regulation of macrophage polarization. The levels of IL-6 and TNF-α were elevated and the expression of IL-10 and TGF-β was decreased in protein-bound polysaccharides (PBP) cultured breast cancer cells. PBP regulates M1/M2 polarization and exhibits antitumor activities during breast cancer progression. Water extracts of Cordyceps sinensis exert anti-breast cancer effects by regulating the differentiation of macrophages to M1-like macrophages through modulation of NF-κB signaling pathway.
